Pathway figure: MiR-183/Taok1 Target Pair Is Implicated in Cochlear Responses to Acoustic Trauma
Paper: The miR-183/Taok1 Target Pair Is Implicated in Cochlear Responses to Acoustic Trauma. Minal Patel, et al. PLoS One. 2013;8(3):e58471. PMC3589350, Figure 3
Text mining of the figure suggests these Homo sapiens genes: WNT8A, WNT1, WNT2B, WNT2, WNT11, WNT16, WNT10B, WNT7B, WNT4, WNT5B, WNT5A, WNT6, WNT3A, WNT10A, WNT3, WNT8B, WNT7A, WNT9B, WNT9A

Caption: (A) miRNAs associated with cell death related GO terms. (B) miRNAs associated with DNA replication, eye development, cell cycle and protein catabolic process GO terms. (C) miRNAs associated with transcription GO terms. (D) miRNAs associated with gene expression GO terms. (E) miRNAs associated with biosynthetic process GO terms. (F) miRNAs associated with protein kinase cascade, phosphorylation and Wnt signaling pathway GO terms. (G) miRNAs associated with cell proliferation GO terms and (H) miRNAs associated with RNA metabolic process GO terms.
